Organism: Saccharomyces cerevisiae S288C
Source: CYC2008 curated catalogue

Subunits:
SBH1
SEC61
SSS1

Method: Co-purification
References: PMID 7961662

Complex: Sec61p translocon complex